A glycan

[Properties]
* Mass: 3683.4
* Composition: (Gal)4 (GlcNAc)6 (LFuc)1 (Man)3 (Neu5Ac)4

This glycan is (Gal)4 (GlcNAc)6 (LFuc)1 (Man)3 (Neu5Ac)4.
KEGG glycan G06339

[Cross-references]
* CCSD
* GlyTouCan: G81561UL
* JCGGDB: JCGG-STR012385
